Diltiazem
organism not stated, Comparative Toxicogenomics Database, MeSH D004110

Diltiazem results in decreased susceptibility to protein:
- KNG1, OXT (PMID 3742162)

Diltiazem results in decreased activity of protein:
- CYP3A4 (PMID 21112467)

Interactions in context:
- Diltiazem inhibits the reaction [[Glucose results in increased expression of OLR1 protein] which affects the activity of CASP3 protein] (PMID 20973294)

Effects on cell and tissue processes:
- Diltiazem inhibits the reaction [[[Glucose results in increased abundance of Calcium] which results in increased activity of CASP3 protein] which results in increased apoptotic process], in Muscle, Smooth, Vascular, Myocytes, Smooth Muscle, Cells, Cultured (PMID 20973294)
- Diltiazem inhibits the reaction [[Glucose results in increased abundance of Calcium] which results in increased apoptotic process], in Muscle, Smooth, Vascular, Myocytes, Smooth Muscle, Cells, Cultured (PMID 20973294)
- Diltiazem results in increased glomerular filtration, in Kidney Glomerulus (PMID 2689026)
